Organism: Homo sapiens
Source: miRTarBase
Content: experimentally tested microRNA to target interactions; genes are those of the organism named

Repressed targets with strong evidence (4):
- STUB1 (STIP1 homology and U-box containing protein 1): Luciferase reporter assay, qRT-PCR; PMID 25635996
- SLC38A6 (solute carrier family 38 member 6): Luciferase reporter assay, Western blotting, qRT-PCR (site CCAACCUCCAGAACUGUGAGCAA); PMID 35813866
- TLR4 (toll like receptor 4): Luciferase reporter assay, Western blotting, Immunohistochemistry (IHC), RNA-seq, qRT-PCR; PMID 32059341
- RASSF2 (Ras association domain family member 2): Luciferase reporter assay, Western blotting, Immunohistochemistry (IHC), RNA-seq, qRT-PCR; PMID 32059341

Weak evidence from HITS-CLIP, PMID 19536157 (4):
GPR132, RHOJ, SLFN5, FBXL20

Weak evidence from HITS-CLIP, PMID 21572407 (4):
ANKRD36, GPR155, RNF216, THAP6

Weak evidence from HITS-CLIP, PMID 23313552 (5):
- KHDC4 (KH domain containing 4, pre-mRNA splicing factor)
- PRXL2A (peroxiredoxin like 2A)
- RNF38 (ring finger protein 38)
- SOS1 (SOS Ras/Rac guanine nucleotide exchange factor 1)
- TES (testin LIM domain protein)

Weak evidence from HITS-CLIP, PMID 23706177 (1):
FLG2

Weak evidence from HITS-CLIP, PMID 23824327 (25):
- RPL7L1 (ribosomal protein L7 like 1)
- TMEM169 (transmembrane protein 169)
- TMEM134 (transmembrane protein 134)
- FADS6 (fatty acid desaturase 6)
- RGS9BP (regulator of G protein signaling 9 binding protein)
- LINC00598 (long independently transcribed non-coding RNA 598)
- RDX (radixin)
- HTR1F (5-hydroxytryptamine receptor 1F)
- BTBD9 (BTB domain containing 9)
- MRPL51 (mitochondrial ribosomal protein L51)
- STON2 (stonin 2)
- HUNK (hormonally up-regulated Neu-associated kinase)
- METTL16 (methyltransferase 16, RNA N6-adenosine)
- USH1G (USH1 protein network component sans)
- TP63 (tumor protein p63)
- DUSP6 (dual specificity phosphatase 6)
- ABI2 (abl interactor 2)
- AGO3 (argonaute RISC catalytic component 3)
- UEVLD (UEV and lactate/malate dehyrogenase domains)
- ESD (esterase D)
- KLK2 (kallikrein related peptidase 2)
- ZDHHC21 (zDHHC palmitoyltransferase 21)
- PLXNA4 (plexin A4)
- STK40 (serine/threonine kinase 40)
- TNS3 (tensin 3)

Weak evidence from HITS-CLIP, PMID 27418678 (2):
- MON1B (MON1 vesicular trafficking associated B)
- ZBTB37 (zinc finger and BTB domain containing 37)

Weak evidence from PAR-CLIP, PMID 20371350 (3):
C9orf78, PPP3CB, SURF4

Weak evidence from PAR-CLIP, PMID 21572407 (3):
SLC30A5 PLS1 SPTLC1

Weak evidence from PAR-CLIP, PMID 22012620 (5):
- ABCF1 (ATP binding cassette subfamily F member 1)
- ANKRD50 (ankyrin repeat domain 50)
- PARVB (parvin beta)
- PLSCR4 (phospholipid scramblase 4)
- ZNF486 (zinc finger protein 486)

Weak evidence from PAR-CLIP, PMID 22100165 (1):
- MAPK9 (mitogen-activated protein kinase 9)

Weak evidence from PAR-CLIP, PMID 23592263 (10):
PAGR1 CCPG1 HSPA6 SFMBT2 CABP4 WASL ATXN1L STAT3 GPIHBP1 CTTN

Weak evidence from PAR-CLIP, PMID 24398324 (1):
ZMAT3

Weak evidence from PAR-CLIP, PMID 26701625 (1):
- PPP2R1A (protein phosphatase 2 scaffold subunit Aalpha)

Weak evidence from PAR-CLIP, PMID 27292025 (3):
CYP2C8 KDM6B ZNF101

microRNA: hsa-miR-1178-3p
